# DNA polymerase delta
Type: complex
Organism: Homo sapiens
Identifier: SIGNOR-C376
Members: POLD1, POLD2, POLD3, POLD4

Curated causal relations that act on it:
- PCNA (DNA sliding clamp PCNA) up-regulates the activity of DNA polymerase delta (complex) by binding.
  Evidence (PMID 12930972; Chlorocebus aethiops, COS cell): Processive DNA synthesis by DNA polymerases delta and epsilon requires the cellular replication factor C (RF‐C) and proliferating cell nuclear antigen (PCNA).
- POLD1 (DNA polymerase delta catalytic subunit) is a component of DNA polymerase delta (complex).
  Evidence (PMID 12403614; in vitro): Reconstitution and characterization of the human DNA polymerase delta four-subunit holoenzyme.
- POLD2 (DNA polymerase delta subunit 2) is a component of DNA polymerase delta (complex).
  Evidence (PMID 12403614; in vitro): Reconstitution and characterization of the human DNA polymerase delta four-subunit holoenzyme.
- POLD3 (DNA polymerase delta subunit 3) is a component of DNA polymerase delta (complex).
  Evidence (PMID 12403614; in vitro): Reconstitution and characterization of the human DNA polymerase delta four-subunit holoenzyme.
- POLD4 (DNA polymerase delta subunit 4) is a component of DNA polymerase delta (complex).
  Evidence (PMID 12403614; in vitro): Reconstitution and characterization of the human DNA polymerase delta four-subunit holoenzyme.